Reaction catalysed:
- a 3-oxoacyl-[ACP] + acetyl-[ACP] + H2O = a 3-carboxymethyl-3-hydroxy-acyl-[ACP] + holo-[ACP] + H(+)
Rhea reactions: a 3-oxoacyl-[ACP] + acetyl-[ACP] + H2O = a 3-carboxymethyl-3-hydroxy-acyl-[ACP] + holo-[ACP] + H(+) (RHEA:78795)

This is EC 2.3.3.22, 3-carboxymethyl-3-hydroxy-acyl-[ACP] synthase.
Other names: 3-carboxymethyl-3-hydroxy-acyl-[acyl-carrier protein] synthase
Class: Transferases (EC 2.-.-.-) > Acyltransferases (EC 2.3.-.-) > Acyl groups converted into alkyl groups on transfer (EC 2.3.3.-)
Comments:
- This family of enzymes participates in a process that introduces a methyl branch into nascent polyketide products.
- The process begins with EC 4.1.1.124 which converts the common extender unit malonyl-[ACP] to acetyl-[ACP]. The enzyme is a mutated form of a ketosynthase enzyme, in which a Cys residue in the active site is modified to a Ser residue, leaving the decarboxylase function intact, but nulifying the ability of the enzyme to form a carbon-carbon bond.
- Next, EC 2.3.3.22 utilizes the acetyl group to introduce the branch at the beta position of 3-oxoacyl intermediates attached to a polyketide synthase, forming a 3-hydroxy-3-carboxymethyl intermediate.
- This is followed by dehydration catalyzed by EC 4.2.1.181 (often referred to as an ECH1 domain), leaving a 3-carboxymethyl group and forming a double bond between the alpha and beta carbons.
- The process concludes with decarboxylation catalyzed by EC 4.1.1.125 (often referred to as an ECH2 domain), leaving a methyl branch at the beta carbon.
- The enzymes are usually encoded by a cluster of genes referred to as an "HMGS cassette", based on the similarity of the key enzyme to EC 2.3.3.10, hydroxymethylglutaryl-CoA synthase.
- While the enzyme is similar to EC 2.3.3.10, it is specific for an [acyl-carrier protein] (ACP)-bound donor and does not interact with a CoA substrate as donor.
